Compound: Laninamivir octanoate
KEGG compound C21598

## Properties
- Formula: C21H36N4O8
- Exact mass: 472.2533
- Mol weight: 472.53

## Classification
- Prodrugs [br08324.html]

## Cross-references
- PubChem: 340125656
- PDB-CCD: LVO[PDBj]
